MMF1 (SGD:S000001313)
GO-CAM causal activity model. Organism: Saccharomyces cerevisiae S288C.

Annotated activities:
- MMF1 has no recorded molecular function [GO_REF:0000015]
- MMF1 acts in L-isoleucine biosynthetic process [PMID 11442631]
- MMF1 acts in mitochondrial translation [PMID 15164357]
Other statements:
- MMF1 (located in mitochondrial matrix) [PMID 11003673]
- MMF1 (located in mitochondrion) [PMID 24769239]